Compound: Ledol
KEGG compound C09698

Properties
- Formula: C15H26O
- Exact mass: 222.1984
- Mol weight: 222.37

Classification
- Phytochemical compounds > Terpenoids > Sesquiterpenoids (C15) > Others

Cross-references
- CAS: 577-27-5
- PubChem: 11888
- ChEBI: 6401
- KNApSAcK: C00003161 C00040741
- J-GLOBAL: J21.647J
